# PTPN11 (protein tyrosine phosphatase non-receptor type 11)

Organism: Homo sapiens
Source: iPTMnet

Substrates (phosphorylation sites) (1):
- PTK2B (protein tyrosine kinase 2 beta): Y906 (HPRD); Y864 (HPRD); PMID 10880513
